A compound

[Properties]
* Formula: C24H42O7
* Exact mass: 442.2931
* Mol weight: 442.59

The compound described above: L-Ascorbic acid, 6-octadecanoate
KEGG compound C20340
Also called: L-Ascorbic acid monostearate

[Cross-references]
* CAS: 10605-09-1
* PubChem: 163312078
